1-deoxy-D-xylulose 5-phosphate biosynthesis in Burkholderia cenocepacia (strain HI2424)

Class: Metabolic intermediate biosynthesis

Sub-pathway: 1-deoxy-D-xylulose 5-phosphate from D-glyceraldehyde 3-phosphate and pyruvate
Step 1 of 1: 1-deoxy-D-xylulose-5-phosphate synthase, gene dxs (Bcen2424_3879), UniProt A0AYZ0, EC 2.2.1.7
  D-glyceraldehyde 3-phosphate + pyruvate + H(+) = 1-deoxy-D-xylulose 5-phosphate + CO2 [RHEA:12605]
  Cofactors: Mg(2+), thiamine diphosphate
  Evidence for the pathway: by sequence model
